Organism: Aquipseudomonas alcaligenes (Pseudomonas alcaligenes)

Member: 3-hydroxybenzoate 6-hydroxylase 2, gene hbzD, UniProt Q0QFQ1, EC 1.14.13.24
  3-hydroxybenzoate + NADH + O2 + H(+) => 2,5-dihydroxybenzoate + NAD(+) + H2O [RHEA:22692]
  Cofactors: FAD
  Function: Catalyzes the NAD- or NADP-dependent conversion of 3-hydroxybenzoate to gentisate (2,5-dihydroxybenzoate).
  Evidence for the pathway: by similarity
Member: 3-hydroxybenzoate 6-hydroxylase 1, gene xlnD, UniProt Q9F131, EC 1.14.13.24
  3-hydroxybenzoate + NADH + O2 + H(+) => 2,5-dihydroxybenzoate + NAD(+) + H2O [RHEA:22692] PMID:16267294
  Cofactors: FAD
  Regulation: Inhibited by various metal ions including Mn(2+), Fe(2+), Cu(2+), and Hg(2+) (PubMed:16267294). However, the addition of K(+) enhances activity by 13% (PubMed:16267294).
  Function: Catalyzes the NAD- or NADP-dependent conversion of 3-hydroxybenzoate to gentisate (2,5-dihydroxybenzoate) (PubMed:16267294). The affinity of the enzyme toward NAD is twice as high as for NADP (PubMed:16267294). The enzyme shows higher specific activities against the intermediates in the degradation of 2,5-xylenol and 3,5-xylenol, 3-hydroxy-4-methylbenzoate and 3-hydroxy-5-methylbenzoate, respectively, than for 3-hydroxybenzoate (PubMed:16267294). It also shows activity against 3-substituted benzoates (PubMed:16267294).
  Evidence for the pathway: by similarity

Pathway: Xenobiotic degradation in Aquipseudomonas alcaligenes (Pseudomonas alcaligenes).
